Regulon: GguR regulon
Organism: Pseudomonas entomophila L48
Source: RegPrecise 3
Regulator type: Transcription factor
Size: 8 genes in 4 operons
Method: comparative genomics reconstruction; positions are relative to the first gene's start codon
Biological process: Glucuronate utilization; Glucarate utilization; Galacturonate utilization; Galactarate utilization
Regulator family: GntR/Others
Regulator locus tag: PSEEN2654, PSEEN0729
Regulog: GguR - Pseudomonadaceae

Regulated operons:
Operon gguT-gudD
  Site: GTGTTGTCGTACAACTT at -105 (score 5.3)
  gguT (PSEEN0730): Predicted hexarate transporter
  gudD (PSEEN0731): Glucarate dehydratase (EC 4.2.1.40)
Operon kdgD-garP-garD-kgsD
  Site: ATGTTGTACGATAACTT at -71 (score 5.5)
  kdgD (PSEEN2658): 5-dehydro-4-deoxyglucarate dehydratase (EC 4.2.1.41)
  garP (PSEEN2657): D-galactarate permease
  garD (PSEEN2656): D-galactarate dehydratase (EC 4.2.1.42)
  kgsD (PSEEN2655): Alpha-ketoglutaric semialdehyde dehydrogenase (EC 1.2.1.26)
Operon gguR
  Site: ATGTGATCGTACAACTG at -63 (score 4.8)
  gguR (PSEEN2654): Predicted D-glucarate or D-galactorate utilization regulator, GntR family
Operon gguR
  Site: AAGTTGTACGACAACAC at -201 (score 5.3)
  gguR (PSEEN0729): Predicted D-glucarate or D-galactorate utilization regulator, GntR family
